# RPL7A
Organism: Homo sapiens
Identifier: P62424
Protein name: Large ribosomal subunit protein eL8

Regulation collected from pathway and interaction resources:
MAP3K14 (Mitogen-activated protein kinase kinase kinase 14) acts on RPL7A [PhosphoPoint, SPIKE; PMID 14743216, 17145710]
Signalling regulators without a cited paper, each acts on RPL7A: AKT1 [PhosphoSite]
Signalling regulators without a cited paper, each activates RPL7A: EIF5B, EIF6 [Wang]
Phosphorylation at Thr106 by AKT1 [PhosphoSite]
Binding partners, no direction known: CCDC47 [HPRD, SPIKE; PMID 16169070, 17145710]; MKNK2 [SPIKE; PMID 20936779]; POLR2M [HPRD, SPIKE; PMID 16169070]; POLR2M [HPRD, SPIKE; PMID 16169070]; RPL11 [HINT, Wang; PMID 33961781, 35271311]; RPL23A [HINT, Wang; PMID 23636399, 25901680, 25957688, 27665925, 29143818, 31080011, 31160784, 32268098, 32601485, 32669547, 32680882, 32687489, 33009412, 33479117, 33961781, 35674491, 36259929, 36302773, 36909531, 37020024, 37410842, 37491604, 37992713, 38227611, 38383785, 38383789]; RPL36 [HINT, Wang; PMID 23636399, 25901680, 25957688, 27665925, 29143818, 31080011, 31160784, 32268098, 32601485, 32669547, 32680882, 32687489, 33009412, 33479117, 33961781, 35674491, 36259929, 36302773, 36909531, 37020024, 37410842, 37491604, 37992713, 38227611, 38383785, 38383789]; RPL4 [HINT, Wang; PMID 33961781, 35271311]; RPL5 [HINT, Wang; PMID 33961781, 35271311]; RPL7L1 [HINT, IntAct; PMID 33961781, 37410842, 37491604, 30021884]; RPL8 [HINT, Wang; PMID 23636399, 25901680, 25957688, 27665925, 29143818, 31080011, 31160784, 32268098, 32601485, 32669547, 32680882, 32687489, 33009412, 33479117, 33961781, 35674491, 36259929, 36909531, 37410842, 37491604, 37992713, 38227611, 38383785, 38383789]; RPS3A [HINT, Wang; PMID 23636399, 25901680, 25957688, 27665925, 29143818, 31080011, 31160784, 32268098, 32680882, 32687489, 33009412, 33961781, 36259929, 36302773, 37020024, 37992713, 38227611]; STAU1 [HPRD, IntAct, SPIKE; PMID 15303970, 17145710]

Intercellular roles and location: intracellular